Compound: N1,N5,N10-Tri(hydroxyferuloyl) spermidine
KEGG compound C18072

[Properties]
Formula: C37H43N3O12
Exact mass: 721.2847
Mol weight: 721.75

[Reactions]
N1,N5,N10-Triferuloyl spermidine <=> N1,N5,N10-Tri(hydroxyferuloyl) spermidine (R08986, EC 1.14.13.-)
N1,N5,N10-Tri(hydroxyferuloyl) spermidine + S-Adenosyl-L-methionine <=> N1,N5-Di(hydroxyferuloyl)-N10-sinapoyl spermidine + S-Adenosyl-L-homocysteine (R08987, EC 2.1.1.-)

[Pathways]
Phenylpropanoid biosynthesis (map00940)
Biosynthesis of secondary metabolites (map01110)

[Cross-references]
PubChem: 96024290
KNApSAcK: C00024665
